PTPRT
Organism: Homo sapiens
Modification: phosphorylation
Protein name: Receptor-type tyrosine-protein phosphatase T

Substrates and sites (the sources may list a subunit or partner of the modifying enzyme):
PXN: Tyr88 [SIGNOR; PMID 27447856]
STAT3: Tyr705 [REACH, SIGNOR; PMID 17360477, 30208623]